4-amino-4-deoxyprephenate (cpd38341) in ModelSEED biochemistry

formula C10H10NO5, charge -1; SMILES [NH3+][C@H]1C=C[C@@](CC(=O)C(=O)[O-])(C(=O)[O-])C=C1; InChIKey OJJQTAMHYLSXHT-XGAOUMNUSA-M

MetaCyc CPD-21782; ChEBI 143070

Formed in:
- ADC => 4-amino-4-deoxyprephenate (rxn54655)
Consumed in:
- NAD + 4-amino-4-deoxyprephenate => NADH + CO2 + H+ + 3-(4-aminophenyl)pyruvate (rxn54656)